Organism: Pseudomonas entomophila (strain DSM 28517 / CCUG 61470 / CECT 7985 / L48)

Sub-pathway: betaine aldehyde from choline (cytochrome c reductase route)
Step 1 of 1: Oxygen-dependent choline dehydrogenase, gene betA (PSEEN0372), UniProt Q1IG70, EC 1.1.99.1, 1.2.1.8
  choline + A = betaine aldehyde + AH2 [RHEA:17433]
  betaine aldehyde + NAD(+) + H2O = glycine betaine + NADH + 2 H(+) [RHEA:15305]
  Cofactors: FAD
  Function: Involved in the biosynthesis of the osmoprotectant glycine betaine. Catalyzes the oxidation of choline to betaine aldehyde and betaine aldehyde to glycine betaine at the same rate.
  Evidence for the pathway: by sequence model

Sub-pathway: betaine from betaine aldehyde
Step 1 of 1: Betaine aldehyde dehydrogenase, gene betB (PSEEN0373), UniProt Q1IG69, EC 1.2.1.8
  betaine aldehyde + NAD(+) + H2O => glycine betaine + NADH + 2 H(+) [RHEA:15305]
  Cofactors: K(+)
  Function: Involved in the biosynthesis of the osmoprotectant glycine betaine. Catalyzes the irreversible oxidation of betaine aldehyde to the corresponding acid.
  Evidence for the pathway: by sequence model

Pathway: betaine biosynthesis via choline pathway (amine and polyamine biosynthesis) in Pseudomonas entomophila (strain DSM 28517 / CCUG 61470 / CECT 7985 / L48).
